One subsystem of OptFlux repository model iCyc792, a genome-scale metabolic model of an organism that the file does not name: 4 reactions and 6 genes.
The model file names no subsystems; reactions are grouped by the subsystem or pathway that their identifiers have in BiGG, VMH, KEGG or MetaCyc, so a group may be only a fragment of its pathway.

1. Glycerol-ester acylhydrolase, EC 3.1.1.23
   H2O + Glyceride ⇌ H+ + Glycerol + Carboxylic acid  (cytosol)
   Genes: PCC7424_3691

2. Glycerol:NAD+ oxidoreductase, EC 1.1.1.6
   NAD + Glycerol ⇌ NADH + H+ + Glycerone  (cytosol)
   Genes: PCC7424_1321

3. Glycerol:NADP+ oxidoreductase, EC 1.1.1.1
   NADP + Glycerol ⇌ H+ + NADPH + D-Glyceraldehyde  (cytosol)
   Genes: (PCC7424_3674) and (PCC7424_5216)

4. D-Glyceraldehyde:NAD+ oxidoreductase, EC 1.2.1.3
   H2O + NAD + D-Glyceraldehyde → NADH + 2 H+ + Glycerate  (cytosol)
   Genes: PCC7424_0165 or PCC7424_3759

Subsystem: Glycerolipid metabolism